# CTP:N-acetylneuraminate cytidylyltransferase
KEGG reaction R01117

## Equation
CTP + N-Acetylneuraminate <=> Diphosphate + CMP-N-acetylneuraminate

## Compounds
* Diphosphate (C00013, H4P2O7)
* CTP (C00063, C9H16N3O14P3)
* CMP-N-acetylneuraminate (C00128, C20H31N4O16P)
* N-Acetylneuraminate (C00270, C11H19NO9)

## Substrate-product pairs
* CMP-N-acetylneuraminate / N-Acetylneuraminate (RC00152)

## Pathways
* Biosynthesis of various nucleotide sugars (map00541)
* Metabolic pathways (map01100)
* Biosynthesis of nucleotide sugars (map01250)

## Modules
* CMP-Neu5Ac biosynthesis, bacteria, UDP-GlcNAc => CMP-Neu5Ac (M00922)
* CMP-Neu5Ac/Neu5Gc biosynthesis, animals, UDP-GlcNAc => CMP-Neu5Ac => CMP-Neu5Gc (M00955)

## Enzymes
* N-acylneuraminate cytidylyltransferase (EC 2.7.7.43)

## Orthologs
* N-acylneuraminate cytidylyltransferase (neuA, nnaC, K00983): human CMAS
* N-acylneuraminate/3-deoxy-D-glycero-D-galacto-nononate cytidylyltransferase (CMAS, K21749): human CMAS
